Reaction: (+)-(3S,4R)-3,4-dihydroxy-3,4-dihydrofluorene (MNXM5338) = 3,4-dihydroxyfluorene (MNXM5497)
Not balanced or not checked.
Compounds:
- (+)-(3S,4R)-3,4-dihydroxy-3,4-dihydrofluorene (MNXM5338; chebi:28234), C13H12O2, charge 0, SMILES O[C@@H]1C2=C(C=C[C@@H]1O)CC1=CC=CC=C12
- 3,4-dihydroxyfluorene (MNXM5497; chebi:28752), C13H10O2, charge 0, SMILES OC1=CC=C2CC3=CC=CC=C3C2=C1O

The same reaction in each source database:
- KEGG: (+)-(3S,4R)-cis-3,4-Dihydroxy-3,4-dihydrofluorene <=> 3,4-Dihydroxyfluorene + 2 H+
- ModelSEED: (+)-(1R,2S)-cis-3,4-Dihydroxy-3,4-dihyd = 2 H+ + 3,4-Dihydroxyfluorene

Names: R07804
EC numbers: 1.3.1.-
Source identifiers: KEGG R07804, ModelSEED rxn07611
MetaNetX MNXR111389
